Caption: Schematic overview of the extraction, bioconversion, and molecular mechanisms of action of SFN derived from cruciferous vegetables. Glucoraphanin, the precursor glucosinolate present in vegetables such as broccoli and cauliflower, undergoes extraction followed by myrosinase-mediated hydrolysis in the presence of the gut microbiome (or plant myrosinase) to yield SFN. SFN exerts multiple chemopreventive and therapeutic effects, including activation of the Nrf2 pathway (leading to antioxidant and phase II detoxification enzyme induction via ARE/Maf binding), inhibition of NF-κB signaling and phase I metabolizing enzymes, induction of cell cycle arrest, apoptosis, and autophagy, suppression of cell proliferation, migration, invasion, angiogenesis, and metastasis, as well as antimicrobial activity. Chemical structures of glucoraphanin and SFN are shown, with key functional groups highlighted (e.g., glucose moiety in glucoraphanin and isothiocyanate group in SFN). Arrows indicate major pathways and biotransformation steps (Generated with App.biorender.com)
Paper: Sulforaphane-Activated Functional Nucleic Acids for Cancer Therapy: Mechanisms, Delivery Strategies, and Nanomedicine Advances. Mukesh Kumar, et al. Int J Mol Sci. 2026 May;27(9). PMC13163298, F2
Pathway figure: The extraction, bioconversion, and molecular mechanisms of action of SFN derived from cruciferous vegetables
